Benzocaine Action Pathway
Source: PathBank, through Pathway Commons. Organism: Homo sapiens.
Genes (36): ABCC8, ALG10B, ATP1A1, ATP1A2, ATP1A3, ATP1A4, ATP1B1, ATP1B2, ATP1B3, CACNA1A, CACNA1C, CACNA1G, CACNA1H, CACNA2D2, CACNB1, CHRNA4, CHRNB2, FXYD2, GRIN1, GRIN2A, GRIN3A, KCND2, KCNE2, KCNH2, KCNIP2, KCNQ2, KCNQ3, KCNQ4, KCNQ5, ORAI1, SCN10A, SCN1B, SCN5A, SNTA1, SNTB1, SNTB2
Small molecules (3): calcium(2+); potassium(1+); sodium(1+)
Pathway Commons derived these pairs by rule from the database's reactions. Any PMIDs belong to those reactions, and may not test the pair.

Relations between its molecules:
Each of ABCC8, KCND2, KCNE2, KCNH2, KCNIP2 catalyses a step that precedes the step catalysed by ATP1A1, ATP1A2, ATP1A3, ATP1A4, ATP1B1, ATP1B2, ATP1B3, FXYD2 [PMID 2430951, 2477373, 2559024, 2838329, 8798450, 8918259 and 64 more].
ALG10B catalyses a step that precedes the step catalysed by ATP1A1, ATP1A2, ATP1A3, ATP1A4, ATP1B1, ATP1B2, ATP1B3, FXYD2.
Each of ATP1A1, ATP1A2, ATP1A3, ATP1A4, ATP1B1, ATP1B2, ATP1B3, FXYD2 catalyses a step that precedes the step catalysed by CHRNA4, CHRNB2, SCN10A, SCN1B, SCN5A [PMID 1309946, 1325650, 2430951, 2477373, 2559024, 2838329 and 51 more]; SNTA1, SNTB1, SNTB2.
Each of CHRNA4, CHRNB2 catalyses a step that precedes the step catalysed by ATP1A1, ATP1A2, ATP1A3, ATP1A4, ATP1B1, ATP1B2, ATP1B3, FXYD2 [PMID 1309946, 1325650, 2430951, 2477373, 2559024, 2838329 and 51 more].
Each of ABCC8, KCND2, KCNE2, KCNH2, KCNIP2 controls transport of the chemical potassium(1+) [PMID 9023774, 9230439, 9452476, 9831708, 10025409, 10219239 and 51 more].
ALG10B controls transport of the chemical potassium(1+).
Each of CACNA1A, CACNB1, GRIN1, GRIN2A, ORAI1 controls transport of the chemical calcium(2+) [PMID 1309948, 2457808, 2844759, 5961668, 6218823, 8107964 and 49 more].
Each of CACNA1C, CACNA2D2 controls transport of the chemical calcium(2+) [PMID 1309948, 2457808, 2844759, 5961668, 6218823, 7641683 and 63 more].
Each of CACNA1G, CACNA1H, GRIN3A, KCNQ2, KCNQ3, KCNQ4, KCNQ5 controls transport of the chemical calcium(2+).
Each of CHRNA4, CHRNB2 controls transport of the chemical sodium(1+) [PMID 1309946, 1325650, 7720699, 8626462, 8987816, 9037075 and 38 more]; potassium(1+); calcium(2+) [PMID 1309948, 2457808, 2844759, 5961668, 6218823, 8107964 and 49 more].
Each of SCN10A, SCN1B, SCN5A controls transport of the chemical sodium(1+) [PMID 1309946, 1325650, 7720699, 8626462, 8987816, 9037075 and 38 more].
Each of SNTA1, SNTB1, SNTB2 controls transport of the chemical sodium(1+).
Found in complexes with one another: ATP1A1, ATP1A2, ATP1A3, ATP1A4, ATP1B1, ATP1B2, ATP1B3, FXYD2 [PMID 14681455, 18075585, 19542013, 21228272, 25772291, 35803952 and 1 more].
Found in complexes with one another: CACNA1A, CACNA2D2, CACNB1.
Found in complexes with one another: GRIN1, GRIN2A, GRIN3A [PMID 14681455, 18184566, 19793963, 22246434, 24386575, 25556790 and 1 more].
Found in complexes with one another: CHRNA4, CHRNB2 [PMID 12202488].
Found in complexes with one another: KCND2, KCNIP2 [PMID 11747815, 14681455].
Found in complexes with one another: SCN10A, SCN1B.